Text mining of the figure suggests these Homo sapiens genes: WNT1, APC, GSK3B, CCND1, LMX1B, MIR135A2, RMST

Caption: Model showing the potential role of Lmx1b and miR135a2 in modulating the Wnt pathway and influencing midbrain size, mDA progenitor specification and neurogenesis. The transcription factor Lmx1b, directly or indirectly, drives Wnt1/Wnt signaling and the Rmst/miR135a2 transcriptional unit. miR135a2, on the other hand, represses Lmx1b and Wnt pathway targets, among other factors. Thus, the levels of this transcription factor-microRNA pair influence the net levels of Wnt1/Wnt signaling during midbrain development, impacting overall size, patterning and expansion of the mDA progenitor pool, at least in part via modulation of downstream transcription factors like Lmx1a.
Paper: Making a mes: A transcription factor-microRNA pair governs the size of the midbrain and the dopaminergic progenitor pool. Angela Anderegg, et al. Neurogenesis (Austin). 2015;2(1):e998101. PMC4973584, Figure 1
Pathway figure: Lmx1b and miR135a2 in modulating the Wnt pathway and influencing midbrain size, mDA progenitor specification and neurogenesis
